E3 ubiquitin ligase: PUB23 (plant U-box 23)
Species: Arabidopsis thaliana
Database: UbiBrowser, known E3 ligase substrates
Description: E3 family: Other

Substrates (1):
- RPN12a (regulatory particle non-ATPase 12A): PMID 22199232
